Cortisone
Mus musculus, Comparative Toxicogenomics Database, MeSH D003348

Cortisone results in increased expression of mRNA:
- Ccl2, Hsd11b1, Tnf (PMID 24135201)
- Fabp4, Pparg, Slc2a4 (PMID 21315688)

Cortisone results in increased phosphorylation of protein:
- Mapk1, Mapk3, Rela (PMID 24135201)

Cortisone results in increased expression of protein:
- Nos2 (PMID 24135201)

Interactions in context:
- 2-(3-benzoyl)-4-hydroxy-1,1-dioxo-2H-1,2-benzothiazine-2-yl-1-phenylethanone inhibits the reaction [Cortisone results in increased expression of FABP4 mRNA] (PMID 21315688)
- 2-(3-benzoyl)-4-hydroxy-1,1-dioxo-2H-1,2-benzothiazine-2-yl-1-phenylethanone inhibits the reaction [Cortisone results in increased expression of and results in increased activity of HSD11B1 protein] (PMID 21315688)
- Cortisone results in increased expression of and results in increased activity of HSD11B1 protein (PMID 21315688)
- 2-(3-benzoyl)-4-hydroxy-1,1-dioxo-2H-1,2-benzothiazine-2-yl-1-phenylethanone inhibits the reaction [Cortisone results in increased expression of PPARG mRNA] (PMID 21315688)
- 2-(3-benzoyl)-4-hydroxy-1,1-dioxo-2H-1,2-benzothiazine-2-yl-1-phenylethanone inhibits the reaction [Cortisone results in increased expression of SLC2A4 mRNA] (PMID 21315688)

Effects on cell and tissue processes:
- 2-(3-benzoyl)-4-hydroxy-1,1-dioxo-2H-1,2-benzothiazine-2-yl-1-phenylethanone inhibits the reaction [Cortisone results in increased fat cell differentiation], in 3T3-L1 Cells (PMID 21315688)
- Cortisone results in increased fat cell differentiation, in 3T3-L1 Cells (PMID 21315688)
- Cortisone results in increased reactive oxygen species metabolic process, in 3T3 Cells (PMID 24135201)
